Methyltestosterone (JP18/USP/INN)
KEGG drug D00408
Also called: Android (TN); Testred (TN)

Properties:
* Formula: C20H30O2
* Exact mass: 302.2246
* Mol weight: 302.45

Efficacy:
* Replenisher (androgen), Androgen receptor agonist

Diseases:
* Hypogonadotropic hypogonadism
* Mammary cancer

Targets:
* NR3C4 (AR)

Pathways of the targets:
* Oocyte meiosis (hsa04114)
* Pathways in cancer (hsa05200)

Interactions:
* Drug interaction

Class:
* Hormonal agent
* DG01590  Androgen receptor agonist
* DG02006  Testosterone

Classification:
* Anatomical Therapeutic Chemical (ATC) classification > G GENITO URINARY SYSTEM AND SEX HORMONES > G03 SEX HORMONES AND MODULATORS OF THE GENITAL SYSTEM > G03B ANDROGENS > G03BA 3-oxoandrosten (4) derivatives > G03BA02 Methyltestosterone
* Anatomical Therapeutic Chemical (ATC) classification > G GENITO URINARY SYSTEM AND SEX HORMONES > G03 SEX HORMONES AND MODULATORS OF THE GENITAL SYSTEM > G03E ANDROGENS AND FEMALE SEX HORMONES IN COMBINATION > G03EK Androgens and female sex hormones in combination with other drugs > G03EK01 Methyltestosterone
* USP drug classification > Hormonal Agents, Stimulant/Replacement/Modifying (Sex Hormones/Modifiers) > Androgens > Methyltestosterone
* Classification of Japanese OTC drugs > Agents for  urogenital organs and anus > 31 Other drugs for  urogenital organs and anus
* Classification of Japanese OTC drugs > Nourishing tonics and health supplements > 48 Other nourishing tonics and health supplements
* Classification of Japanese OTC drugs > Agents for integumentary system > 60 Hair remedies (incl. hair growth, hair tonic, anti-dandruff, and antipruritic)
* Classification of Japanese OTC drugs > Agents for integumentary system > 61 Other agents for integumentary system
* Risk category of Japanese OTC drugs > First-class OTC drugs > Inorganic and organic chemicals > Methyltestosterone
* Drug groups > Hormonal agent > DG01590  Androgen receptor agonist
* Drug groups > Hormonal agent > DG02006  Testosterone
* Target-based classification of drugs > Nuclear receptors > Estrogen like receptors > 3-Ketosteroid receptor > NR3C4 (AR)
* Drugs listed in the Japanese Pharmacopoeia > Chemicals

Comment:
* Same as: C07198
* ATC code: G03BA02 G03EK01
* Product: D00408<US>

Cross-references:
* CAS: 58-18-4
* PubChem: 7847474
* ChEBI: 27436
* LigandBox: D00408
* NIKKAJI: J1.385D
